Pathway: pyridoxal 5'-phosphate biosynthesis
Organism: Acidothermus cellulolyticus (strain ATCC 43068 / DSM 8971 / 11B)

Class: Cofactor biosynthesis

Member: Pyridoxal 5'-phosphate synthase subunit PdxT, gene pdxT (Acel_1347), UniProt A0LUK9, EC 4.3.3.6, 3.5.1.2
  aldehydo-D-ribose 5-phosphate + D-glyceraldehyde 3-phosphate + L-glutamine = pyridoxal 5'-phosphate + L-glutamate + phosphate + 3 H2O + H(+) [RHEA:31507]
  L-glutamine + H2O = L-glutamate + NH4(+) [RHEA:15889]
  Evidence for the pathway: by sequence model
